Automatic matches of the figure's words to Homo sapiens gene names (unchecked): PRKAA1, PRKAA2, PRKAB1, PRKAB2, PRKAG1, PRKAG2, PRKAG3, PPARA, ATP8A2, APRT, MFAP1

Caption: Regulation of lipid metabolism mechanism by short chain volatile acids (SCFAs) produced by gut microbiota metabolism. The metabolic pathways of SCFAs- specifically acetic acid, propionic acid, and butyric acid - which are produced by gut microbes, with 95% utilized by colon cells and 5% secreted in feces. The figure shows three main pathways: the acetic acid pathway leading to fatty acid oxidation through AMPK and PPARα, the propionic acid pathway improving glucose and energy balance via glucose oxidase and sympathetic nerve activation, and the butyric acid pathway enhancing fatty acid oxidation through AMP/ATP and AMPK signaling. The figure is created with BioRender.com
Paper: Gut microbiome regulation in equine animals: current understanding and future perspectives. Fenglin Li, et al. Front Microbiol. 2025;16(NA). PMC12504203, F2
Pathway figure: Lipid metabolism mechanism by short chain volatile acids (SCFAs) produced by gut microbiota metabolism
